A compound

Properties:
* Formula: C7H14O6
* Exact mass: 194.0790
* Mol weight: 194.18

Reactions:
* this compound + NAD+ <=> 2D-5-O-Methyl-2,3,5/4,6-pentahydroxycyclohexanone + NADH + H+ (R03497, EC 1.1.1.143)

This compound is 5-O-Methyl-myo-inositol.
KEGG compound C03365
Also called: 1D-5-O-Methyl-myo-inositol; Sequoyitol

Cross-references:
* CAS: 523-92-2
* PubChem: 6202
* KNApSAcK: C00001172
* NIKKAJI: J13.971H
